Organism: Mus musculus
Source: miRTarBase
Content: experimentally tested microRNA to target interactions; genes are those of the organism named

Weak evidence from HITS-CLIP, PMID 25083871 (1):
Pbx1

microRNA: mmu-miR-671-3p
